EC 1.14.14.138: lithocholate 6beta-hydroxylase (BRENDA)
Reaction: lithocholate + [reduced NADPH-hemoprotein reductase] + O2 = 6beta-hydroxylithocholate + [oxidized NADPH-hemoprotein reductase] + H2O
Class: Oxidoreductases > Acting on paired donors, with incorporation or reduction of molecular oxygen > With reduced flavin or flavoprotein as one donor, and incorporation of one atom of oxygen into the other donor
Synonyms: 3A10/lithocholic acid 6beta-hydroxylase, 6beta-hydroxylase, CYP3A10, cytochrome P450 3A10/lithocholic acid, cytochrome P450 3A10/lithocholic acid 6beta-hydroxylase, EC 1.14.13.94, lithocholate 6beta-monooxygenase, lithocholic acid 6beta-hydroxylase

Protein in Mesocricetus auratus: studied in [Chang 1993, Teixeira 1991, Subramanian 1998]; expressed only in male [Subramanian 1995]
Natural substrates and products in Mesocricetus auratus: lithocholate + [reduced NADPH-hemoprotein reductase] + O2 -> 6beta-hydroxylithocholate + [oxidized NADPH-hemoprotein reductase] + H2O (in male hamsters, 6beta-hydroxylation is the major pathway for detoxification of lithocholate. Likely CYP3A10 is responsible for this activity) [Teixeira 1991]; lithocholate + [reduced NADPH-hemoprotein reductase] + O2 -> 6beta-hydroxylithocholate + [oxidized NADPH-hemoprotein reductase] + H2O (a STAT factor mediates the sexually dimorphic regulation of hepatic cytochrome P450 3A10/lithocholic acid 6beta-hydroxylase gene expression by growth hormone) [Subramanian 1995]; lithocholate + [reduced NADPH-hemoprotein reductase] + O2 -> 6beta-hydroxylithocholate + [oxidized NADPH-hemoprotein reductase] + H2O (the male-specific P450 catalyzes the reaction. The pattern of growth hormone secretion is directly responsible for male-specific expression of this gene. STAT 5a and STAT 5b mediates GH-dependent regulation of CYP3A10/6beta-hydroxylase promoter activity) [Subramanian 1998]
Substrates and products in Mesocricetus auratus: lithocholate + [reduced NADPH-hemoprotein reductase] + O2 -> 6beta-hydroxylithocholate + [oxidized NADPH-hemoprotein reductase] + H2O [Teixeira 1991, Subramanian 1998]
Cofactors in Mesocricetus auratus: cytochrome P-450 [Chang 1993, Subramanian 1995, Subramanian 1998]
Localisation in Mesocricetus auratus: microsome (expression of CYP 3A10 protein is male-specific in hamster liver microsome) [Chang 1993]; microsome [Teixeira 1991]
Source tissue in Mesocricetus auratus: liver (expression of CYP 3A10 protein is male-specific in hamster liver microsome) [Chang 1993]; liver (male-specific enzyme) [Teixeira 1991]; liver [Subramanian 1995]; liver (male-specific enzyme. The pattern of growth hormone secretion is directly responsible for male-specific expression of this gene) [Subramanian 1998]
Cloning in Mesocricetus auratus: expression in COS cells [Chang 1993]
Names used in Mesocricetus auratus: 6beta-hydroxylase [Chang 1993]; CYP3A10 [Chang 1993, Teixeira 1991]; cytochrome P450 3A10/lithocholic acid [Chang 1993]; lithocholate 6beta-monooxygenase [Chang 1993]; lithocholic acid 6beta-hydroxylase [Teixeira 1991]; cytochrome P450 3A10/lithocholic acid 6beta-hydroxylase [Subramanian 1995]; 3A10/lithocholic acid 6beta-hydroxylase [Subramanian 1998]

Protein in Rattus norvegicus: studied in [Zimniak 1991, Björkhem 1974]
Substrates and products in Rattus norvegicus: lithocholate + [reduced NADPH-hemoprotein reductase] + O2 -> 6beta-hydroxylithocholate + [oxidized NADPH-hemoprotein reductase] + H2O [Zimniak 1991, Björkhem 1974]; hydroxylations of bile acids by reconstituted systems from rat liver microsomes [Björkhem 1974]
Cofactors in Rattus norvegicus: cytochrome P-450 [Zimniak 1991, Björkhem 1974]
Localisation in Rattus norvegicus: microsome [Björkhem 1974]
Source tissue in Rattus norvegicus: liver [Zimniak 1991, Björkhem 1974]
Names used in Rattus norvegicus: lithocholic acid 6beta-hydroxylase [Zimniak 1991]

References:
[Zimniak 1991] Zimniak, P.; Holsztynska, E.J.; Radominska, A.; Iscan, M.; Lester, R.; Waxman, D.J. Distinct forms of cytochrome P-450 are responsible for 6beta-hydroxylation of bile acids and of neutral steroids (1991), Biochem. J., 275, 105-111.
[Chang 1993] Chang, T.K.; Teixeira, J.; Gil, G.; Waxman, D.J. The lithocholic acid 6beta-hydroxylase cytochrome P-450, CYP3A10, is an active catalyst of steroid-hormone 6beta-hydroxylation (1993), Biochem. J., 291, 429-433.
[Björkhem 1974] Björkhem, I.; Danielsson, H.; Wikvall, K. Hydroxylations of bile acids by reconstituted systems from rat liver microsomes (1974), J. Biol. Chem., 249, 6439-6445.
[Teixeira 1991] Teixeira, J.; Gil, G. Cloning, expression, and regulation of lithocholic acid 6beta-hydroxylase (1991), J. Biol. Chem., 266, 21030-21036.
[Subramanian 1995] Subramanian, A.; Teixeira, J.; Wang, J.; Gil, G. A STAT factor mediates the sexually dimorphic regulation of hepatic cytochrome P450 3A10/lithocholic acid 6beta-hydroxylase gene expression by growth hormone (1995), Mol. Cell. Biol., 15, 4672-4682.
[Subramanian 1998] Subramanian, A.; Wang, J.; Gil, G. STAT 5 and NF-Y are involved in expression and growth hormone-mediated sexually dimorphic regulation of cytochrome P450 3A10/lithocholic acid 6beta-hydroxylase (1998), Nucleic Acids Res., 26, 2173-2178.